# The Thuricin (Thuricin) Family (TC 1.C.94)

Transporter Classification Database family. Class 1: Channels/Pores; subclass 1.C: Pore-Forming Toxins (Proteins and Peptides). 5 transport systems.

1.C.94.1.1  Processed pore-forming thuricin S (allows propidium iodide to enter the cell) (Chehimi et al., 2010).
Example: Thuricin S of Bacillus thuringiensis (P84763) [Bacteria]
Substrates: propidium iodide
Protein: P84763 - Bacteriocin thuricin-S - Bacillus thuringiensis subsp. entomocidus - Membrane / Multi-pass membrane protein
PMIDs: 17496978

1.C.94.1.2  Full-length thuricin S homologue (thuricin17, thuricin H, TucA1, ThnA1) of 58 aas and 1 TMS, or of 40 aas (B5U2V4) and 1 TMS.
Example: Thuricin S homologue of Bacillus thuringiensis (C3FAQ6) [Bacteria]
Substrates: molecule
Protein: C3FAQ6 - Putative uncharacterized protein - Bacillus thuringiensis serovar monterrey BGSC 4AJ1 - Virion

1.C.94.1.14  
Substrates: toxin

1.C.94.2.1  Uncharacterized protein, Thuricin CD or Trnβ, of 49 aas and 1 TMS.
Example: UP of Bacillus cereus
Protein: C2TQ79 - Uncharacterized protein - Bacillus cereus 95/8201 - 1 TMS
Structures: 2LA0

1.C.94.2.2  ThuricinCD or Trnα of 47 aas and 1 TMS
Example: Trnα of Bacillus cereus
Substrates: molecule
Protein: C2TQ80 - Uncharacterized protein - Bacillus cereus 95/8201 - 1 TMS
Structures: 2L9X